linoleate (Homo sapiens): relations recorded in Recon X
Pathway Commons derived these pairs by rule from the database's reactions. Any PMIDs belong to those reactions, and may not test the pair.

linoleate is produced from Linoleoyl-[acyl-carrier protein] [PMID 9159116]; adenosine 5'-monophosphate [PMID 9784915, 10479480, 10675551, 11707336, 15292367]; cholesteryl linoleate [PMID 8112342, 11230747].
linoleate is used to produce Linoleoyl-[acyl-carrier protein] [PMID 9159116]; adenosine 5'-monophosphate [PMID 8584017, 9784915, 10479480, 10675551, 11707336, 15292367].
linoleate reacts with coenzyme A(4-) [PMID 8584017, 9784915, 10479480, 10675551, 11707336, 15292367]; holo-[acyl-carrier protein] [PMID 9159116].